Pathway figure: Signaling pathways up and downstream of mTOR complexes
Paper: Transcriptional Regulation of NK Cell Development by mTOR Complexes. Chao Yang, et al. Front Cell Dev Biol. 2020;8:566090. PMC7683515, F2
Possible Homo sapiens genes, matched automatically to the figure's text: GRB2, PDK1, RAF1, STAT5A, STAT5B, TSC2, TSC1, RHEB, EOMES

Caption: Signaling pathways up and downstream of mTOR complexes. Upon growth factors- or cytokine-mediated activation, three major pathways are initiated: the Jak-Stat5 pathway, the PI(3)K-Akt-mTOR pathway, and the Ras-Raf-Mek-Erk1/2 MAPK pathway. Specific to the mTORC1 pathway, the tuberous sclerosis complex (TSC) functions as a GTPase-activating protein (GAP), which inhibits the activity of Rheb, a small GTPase absolutely required for the activation of mTORC1. Thus, TSC is a central negative regulator of mTORC1 signaling. The activated Akt or Erk, downstream of PI(3)K-Akt or MAPK pathway, respectively, phosphorylates TSC and inhibits its GAP activity resulting in the activation of mTORC1. In addition, amino acids are required for anchoring mTORC1 on the lysosomal membrane where Rheb locates. This is achieved through the RagA/C.
